Pathway figure: Differential genes: the PI3K-Akt signaling pathway
Paper: Differential expression study of circular RNAs in exosomes from serum and urine in patients with idiopathic membranous nephropathy. Hualin Ma, et al. Arch Med Sci. 2019 May;15(3):738-753. PMC6524185, F7
Possible Homo sapiens genes, matched automatically to the figure's text: EIF4E, MTOR, TSC2, PEPC, CD19, SYK, RBL2, PTEN, BAD, MCL1, PI3, MDM2, RHEB, EIF4B

Caption: Pathway analysis of differential genes: the PI3K-Akt signaling pathway. Red marks indicate the genes with differential profiles
